A KEGG ortholog group

Name of this ortholog: sorting and assembly machinery component 37
KEGG ortholog K17714
Symbol: SAM37, TOM37

Genes in model organisms
- Saccharomyces cerevisiae (budding yeast): SAM37
- Schizosaccharomyces pombe (fission yeast): mtx1
